LINC01058 (Homo sapiens): relations recorded in Comparative Toxicogenomics Database

LINC01058 is affected by methylisothiazolinone [PMID 31629900]; sodium arsenite [PMID 29301061].